Curated chemical-gene interactions, Comparative Toxicogenomics Database
Organism: Chrysemys picta

Interactions in context:
- the compound inhibits the reaction [[6-fluorotestosterone co-treated with Norgestrel] binds to and results in increased activity of AR protein] (PMID 33049310)
- the compound binds to and results in increased activity of ESR1 protein (PMID 33049310)

Compound: tri-(2-ethylhexyl)trimellitate (MeSH C036101)
